Relations of Homo sapiens cholesterol sulfate(1-) in HumanCyc, through Pathway Commons
These relations were computed from reaction records, so a cited paper may support only one of the underlying steps.

cholesterol sulfate(1-) is produced from 3'-phosphonato-5'-adenylyl sulfate(4-) [PMID 11416019, 12145317, 12730293]; cholesterol [PMID 11416019, 12145317, 12730293].